Compound: Dihydroceramide
KEGG compound C12126
Also called: N-Acylsphinganine

Properties
  Formula: C19H38NO3R

Reactions
  Acyl-CoA + Sphinganine <=> CoA + Dihydroceramide (R06517, EC 2.3.1.24, 2.3.1.291)
  Dihydroceramide + H2O <=> Fatty acid + Sphinganine (R06518, EC 3.5.1.23)
  Dihydroceramide + 2 Ferrocytochrome b5 + Oxygen + 2 H+ <=> N-Acylsphingosine + 2 Ferricytochrome b5 + 2 H2O (R06519, EC 1.14.19.17)
  Dihydroceramide + 2 Ferrocytochrome b5 + Oxygen + 2 H+ <=> Phytoceramide + 2 Ferricytochrome b5 + H2O (R06526, EC 1.14.18.5)
  Dihydroceramide + 2 Ferrocytochrome b5 + Oxygen + 2 H+ <=> (2'R)-2'-Hydroxydihydroceramide + 2 Ferricytochrome b5 + H2O (R11003, EC 1.14.18.7)
  Oxidized ceramide <=> Dihydroceramide (R13564, EC 1.-.-.-)

Pathways
  Sphingolipid metabolism (map00600)
  Metabolic pathways (map01100)
  Sphingolipid signaling pathway (map04071)

Modules
  Ceramide biosynthesis (M00094)
  Sphingosine biosynthesis (M00099)

Classification
  Lipids > SP  Sphingolipids > SP02 Ceramides > SP0202 N-acylsphinganines (dihydroceramides)

Comment
  Generic compound in reaction hierarchy

Cross-references
  PubChem: 14273
  ChEBI: 31488
  LIPIDMAPS: LMSP02020000
